Organism: Homo sapiens
Source: HPA subcellular, additional location

Members (2):
- FAM83D, FUT9

Category: Cytokinetic bridge;Cytosol;Microtubules